A KEGG ortholog group

[Pathways]
Ribosome (map03010)
Coronavirus disease - COVID-19 (map05171)

[Functional classification]
KEGG Orthology (KO) > Brite Hierarchies > Protein families: genetic information processing > Ribosome
Ribosome > Ribosomal proteins > Eukaryotes > Small subunit
Ribosome > Ribosomal proteins > Archaea > Small subunit
Ribosomal proteins [br01610.html] > Ribosomal proteins in prokaryotes and eukaryotes

The ortholog described above: small subunit ribosomal protein S3Ae
KEGG ortholog K02984
Symbol: RP-S3Ae, RPS3A

[Genes in model organisms]
Homo sapiens (human): RPS3A
Mus musculus (house mouse): Rps3a1
Drosophila melanogaster (fruit fly): RpS3A
Caenorhabditis elegans (nematode): rps-1
Saccharomyces cerevisiae (budding yeast): RPS1A, RPS1B
Arabidopsis thaliana (thale cress): AT3G04840, AT4G34670
Rattus norvegicus (rat): 100365839, Rps3a
Danio rerio (zebrafish): rps3a
Schizosaccharomyces pombe (fission yeast): rps102, rps101
Oryza sativa japonica (Japanese rice): 4329042, CYC07, 4352048

[Cross-references]
COG: COG1890
GO: 0022627

[References]
Cui K et al. Novel interaction between the transcription factor CHOP (GADD153) and the ribosomal protein FTE/S3a modulates erythropoiesis. J Biol Chem 275:7591-6 (2000) doi:10.1074/jbc.275.11.7591
